Candidate Homo sapiens genes, from OCR of the figure and alias matching: C1R, C1S, C3, C5, SERPING1, HMGB1, MASP1, C2, C9, C6
Candidate Mus musculus genes, from OCR of the figure and alias matching: C3, Serping1, Hmgb1, cir, Masp1, C2, C9, C6

Caption: The complement system cascades and possible intervention options. The complement system is activated by the classical, the lectin, or the alternative pathway. All pathways have in common that they lead to the formation of C3 and C5, which in turn leads to the emergence of the membrane attack complex (MAC), which forms a pore in cell membranes, leading to the lysis of the affected cell. C3 is hydrolyzed to C3b and C3a. C3 and C5 represent opportunities to inhibit MAC formation. C3 can be inhibited by overexpression of the specifically designed protein C2-Crry. C5 can be inhibited by monoclonal antibodies. In addition to the universal proteins C3 and C5, C1q also offers the possibility for therapeutic intervention. Gene knockout of C1qa leads to reduced MAC formation. SERPING1, in turn, can inhibit C1r and C1s in a cellular naturally occurring process. The complement system is activated by several stimuli, one being the formation of the HMGB1-C1q complex which initiates the formation of C4, C2, and the MAC. This can be prevented by a neutralizing anti-HMGB1 antibody. The graphic was created by BioRender.com. The copyright was gained from Biorender.com (accessed·on 31 October 2021).
Paper: Antibody and Protein Profiles in Glaucoma: Screening of Biomarkers and Identification of Signaling Pathways. Nadine Auler, et al. Biology (Basel). 2021 Dec;10(12):1296. PMC8698915, F4
Pathway figure: Antibody and Protein Profiles in Glaucoma: Screening of Biomarkers and Identification of Signaling Pathways
